A KEGG ortholog group

Pathways:
- Homologous recombination (map03440)
- Ubiquitin mediated proteolysis (map04120)

Diseases:
- Autosomal recessive intellectual developmental disorder (H00768)

Functional classification:
- KEGG Orthology (KO) > Brite Hierarchies > Protein families: genetic information processing > Ubiquitin system
- KEGG Orthology (KO) > Brite Hierarchies > Protein families: genetic information processing > Chromosome and associated proteins
- KEGG Orthology (KO) > Brite Hierarchies > Protein families: genetic information processing > DNA repair and recombination proteins
- Enzymes > 2. Transferases > 2.3  Acyltransferases > 2.3.2  Aminoacyltransferases > 2.3.2.26  HECT-type E3 ubiquitin transferase
- Ubiquitin system > Ubiquitin ligases (E3) > HECT type E3
- Chromosome and associated proteins > Eukaryotic type > Centrosome formation proteins > Other centrosome associated proteins
- DNA repair and recombination proteins > Eukaryotic type > DSBR (double strand breaks repair) > Other DSBR factors > Ubiquitin ligases

This ortholog is E3 ubiquitin-protein ligase HERC2.
KEGG ortholog K10595
Symbol: HERC2
EC: 2.3.2.26

Genes in model organisms:
- Homo sapiens (human): HERC2
- Mus musculus (house mouse): Herc2
- Drosophila melanogaster (fruit fly): HERC2
- Rattus norvegicus (rat): Herc2
- Danio rerio (zebrafish): herc2

References:
- Kang TH et al. Circadian control of XPA and excision repair of cisplatin-DNA damage by cryptochrome and HERC2 ubiquitin ligase. Proc Natl Acad Sci U S A 107:4890-5 (2010) doi:10.1073/pnas.0915085107
